Increase, small intestine steatosis
Key event 2454, AOP-Wiki

Level of organisation: Organ
Upstream events: Increase, lipid accumulation

Part of:
- Inhibition to Microsomal Triglyceride Transfer Protein Leads to Steatosis (AOP 653, as adverse outcome)